superpathway of 5-aminoimidazole ribonucleotide biosynthesis

Organisms with evidence: Escherichia coli str. K-12 substr. MG1655, Saccharomyces cerevisiae, Homo sapiens, Methanocaldococcus jannaschii
Source: MetaCyc
The source copy stores no step order; order and directions below are inferred from shared metabolites.

Reactions in order:
1. 5-phospho-α-D-ribose 1-diphosphate + L-glutamine + H2O <=> 5-phospho-β-D-ribosylamine + diphosphate + L-glutamate (EC 2.4.2.14; PRPPAMIDOTRANS-RXN)
   enzyme: amidophosphoribosyltransferase [Escherichia coli], encoded by purF (b2312); cofactors: Mg2+; activated by GDP, GTP; inhibited by 6-diazo-5-oxo-L-norleucine, p-mercuribenzoate, L-2-amino-4-oxo-5-chloropentanoate, iodoacetamide, AMP (competitive), ADP, GMP (competitive), IMP, GMP (allosteric), XMP; located in cytosol
   enzyme: phosphoribosylpyrophosphate amidotransferase [Saccharomyces cerevisiae], encoded by ADE4 (YMR300C); cofactors: Mg2+; inhibited by GTP, Co2+, Zn2+, Fe2+, Ca2+, ITP, ATP, AMP (allosteric), ADP (competitive)
   enzyme: amidophosphoribosyltransferase [Homo sapiens], encoded by PPAT (Q06203)
   enzyme: phosphoribosylpyrophosphate amidotransferase [Saccharomyces cerevisiae], encoded by ADE4 (YMR300C); cofactors: Mg2+; inhibited by ITP, GTP, ATP, AMP (allosteric), Co2+, Ca2+, Zn2+, ADP (competitive), Fe2+
2. 5-phospho-β-D-ribosylamine + ATP + glycine => H+ + ADP + phosphate + N1-(5-phospho-β-D-ribosyl)glycinamide (EC 6.3.4.13; GLYRIBONUCSYN-RXN)
   enzyme: phosphoribosylglycinamide ligase [Homo sapiens], encoded by GART (P22102); located in cytoplasm
   enzyme: phosphoribosylglycinamidine synthetase [Saccharomyces cerevisiae], encoded by ADE5,7 (YGL234W); cofactors: Mg2+, K+; inhibited by AMP (competitive)
   enzyme: phosphoribosylamine—glycine ligase [Escherichia coli], encoded by purD (b4005); inhibited by 5-phospho-β-D-ribosylamine (competitive), β-alanine (competitive), adenosine 5'[β,γ-methylene]triphosphate (competitive); located in cytosol
3. N1-(5-phospho-β-D-ribosyl)glycinamide + formate + ATP => H+ + N2-formyl-N1-(5-phospho-β-D-ribosyl)glycinamide + ADP + phosphate (EC 6.3.1.21; GARTRANSFORMYL2-RXN)
   enzyme: phosphoribosylglycinamide formyltransferase [Methanocaldococcus jannaschii], encoded by purT (MJ1486)
   enzyme: phosphoribosylglycinamide formyltransferase [Escherichia coli], encoded by purT (b1849); cofactors: Co2+, Mn2+, Mg2+; located in cytosol
4. an N10-formyltetrahydrofolate + N1-(5-phospho-β-D-ribosyl)glycinamide <=> a tetrahydrofolate + N2-formyl-N1-(5-phospho-β-D-ribosyl)glycinamide + H+ (EC 2.1.2.2; GART-RXN)
   enzyme: phosphoribosylglycinamide formyltransferase [Escherichia coli], encoded by purN (b2500); inhibited by β-thiogardideazafolate, N10-formyl-2,4-diaminodideazafolate, N10-(bromoacetyl)-5,8-dideazafolate; located in cytosol
   enzyme: phosphoribosylglycinamide formyltransferase [Saccharomyces cerevisiae], encoded by ADE8 (YDR408C)
   enzyme: phosphoribosylglycinamide formyltransferase [Homo sapiens], encoded by GART (P22102); located in cytoplasm
   follows step 2
5. ATP + N2-formyl-N1-(5-phospho-β-D-ribosyl)glycinamide + L-glutamine + H2O => H+ + L-glutamate + ADP + phosphate + 2-(formamido)-N1-(5-phospho-β-D-ribosyl)acetamidine (EC 6.3.5.3; FGAMSYN-RXN)
   enzyme: phosphoribosylformylglycinamidine synthase [Homo sapiens], encoded by PFAS (O15067); located in cytoplasm
   enzyme: phosphoribosylformylglycinamidine synthetase [Saccharomyces cerevisiae], encoded by ADE6 (YGR061C); located in cytoplasm
   enzyme: phosphoribosylformylglycinamide synthetase [Escherichia coli], encoded by purL (b2557); cofactors: Mg2+; located in cytosol
   follows step 3
6. ATP + 2-(formamido)-N1-(5-phospho-β-D-ribosyl)acetamidine => H+ + ADP + phosphate + 5-amino-1-(5-phospho-β-D-ribosyl)imidazole (EC 6.3.3.1; AIRS-RXN)
   enzyme: phosphoribosylaminoimidazole synthetase [Homo sapiens], encoded by GART (P22102); located in cytoplasm
   enzyme: phosphoribosylformylglycinamidine cyclo-ligase [Saccharomyces cerevisiae], encoded by ADE5,7 (YGL234W); cofactors: Mg2+, K+; inhibited by AMP (competitive)
   enzyme: phosphoribosylformylglycinamide cyclo-ligase [Escherichia coli], encoded by purM (b2499); cofactors: K+, Mg2+; inhibited by ADP, 5-amino-1-(5-phospho-β-D-ribosyl)imidazole, phosphate, ADP (competitive); located in cytosol

Genes (13): purF, ADE4, PPAT, GART, ADE5,7, purD, purT, purN, ADE8, PFAS, ADE6, purL, purM

Identifier: PWY-6277
Pathway class: 5-Aminoimidazole Ribonucleotide Biosynthesis
Sub-pathways: 5-aminoimidazole ribonucleotide biosynthesis II; 5-aminoimidazole ribonucleotide biosynthesis I
Linked pathways: 5-amino-1-(5-phospho-β-D-ribosyl)imidazole -> superpathway of purine nucleotides de novo biosynthesis II -> superpathway of thiamine diphosphate biosynthesis I
Expected taxonomic range: Bacteria
